Curated chemical-gene interactions, Comparative Toxicogenomics Database
Organism: Mesocricetus auratus

Effects on cell and tissue processes:
- the compound inhibits the reaction [Cadmium results in increased apoptotic process], in Insulin-Secreting Cells, Cell Line (PMID 15954739)

Compound: Nimodipine (MeSH D009553)
